Pathway: L-isoleucine biosynthesis
Organism: Picosynechococcus sp. (strain ATCC 27264 / PCC 7002 / PR-6) (Agmenellum quadruplicatum)

Class: Amino-acid biosynthesis

Sub-pathway: L-isoleucine from 2-oxobutanoate
Step 2 of 4: Ketol-acid reductoisomerase (NADP(+)), gene ilvC (SYNPCC7002_A1278), UniProt B1XL20, EC 1.1.1.86
  (2R)-2,3-dihydroxy-3-methylbutanoate + NADP(+) = (2S)-2-acetolactate + NADPH + H(+) [RHEA:22068]
  (2R,3R)-2,3-dihydroxy-3-methylpentanoate + NADP(+) = (S)-2-ethyl-2-hydroxy-3-oxobutanoate + NADPH + H(+) [RHEA:13493]
  Cofactors: Mg(2+)
  Function: Involved in the biosynthesis of branched-chain amino acids (BCAA). Catalyzes an alkyl-migration followed by a ketol-acid reduction of (S)-2-acetolactate (S2AL) to yield (R)-2,3-dihydroxy-isovalerate. In the isomerase reaction, S2AL is rearranged via a Mg-dependent methyl migration to produce 3-hydroxy-3-methyl-2-ketobutyrate (HMKB). In the reductase reaction, this 2-ketoacid undergoes a metal-dependent reduction by NADPH to yield (R)-2,3-dihydroxy-isovalerate.
  Evidence for the pathway: by sequence model
